Organism: Homo sapiens
Type: enzyme
EC: 2.7.11.22
General function: Involved in protein kinase activity
Specific function: Probably involved in the control of the cell cycle
Domains: Pkinase (PF00069)

Associated metabolites:
Adenosine triphosphate; ADP

Gene Ontology:
Function: catalytic activity; protein serine/threonine kinase activity; protein kinase activity; atp binding; adenyl nucleotide binding; binding; transferase activity; transferase activity, transferring phosphorus-containing groups; kinase activity; nucleoside binding; purine nucleoside binding; adenyl ribonucleotide binding
Process: phosphorylation; phosphate metabolic process; protein amino acid phosphorylation; phosphorus metabolic process; cellular metabolic process; metabolic process

References:
PMID 15489334, PMID 19369195, PMID 19413330, PMID 17344846, PMID 2948189, PMID 9192850, PMID 7652577, PMID 8528263, PMID 8221695, PMID 10580009, PMID 15558030, PMID 9311594, PMID 9425228

Protein: Cell division protein kinase 4 (gene CDK4, UniProt P11802, HMDBP01403, locus 12q14); also called Cyclin-dependent kinase 4, PSK-J3